Kinetic measurements of one enzymatic reaction
Oryza sativa: beta-glucosidase (EC 3.2.1.21), BGLU7 (Q75I93). Source: Beta-glucosidase, exo-beta-glucanase and pyridoxine transglucosylase activities of rice BGlu1 (PMID 14692878).
  - forward direction; rate law Michaelis-Menten; recombinant; pH 5, 30 °C; Km(beta-Methyl-D-glucopyranoside) 0.0492 ± 0.0051 M, kcat 0.65 ± 0.08 s^-1, kcat/Km(beta-Methyl-D-glucopyranoside) 13 ± 0.3 M^-1 s^-1
Prunus dulcis: beta-glucosidase (EC 3.2.1.21). Source: Probing the transition states of four glucoside hydrolyses with 13C kinetic isotope effects measured at natural abundance by NMR spectroscopy (PMID 15038730).
  - forward direction; pH 6.8, 25 °C; kcat 0.9 ± 0.15 s^-1, kcat/Km(beta-Methyl-D-glucopyranoside) 2 ± 0.6 M^-1 s^-1, Km(beta-Methyl-D-glucopyranoside) 0.44 ± 0.013 M, concentration(beta-Methyl-D-glucopyranoside) 0.02 to 0.5 M, specific enz. activity 2.583e-05 katal l^-1

Reaction: H2O + beta-Methyl-D-glucopyranoside <-> Methanol + beta-D-Glucose (SABIO-RK)
MetaNetX Reaction: MNXR133069